FEZF2 (Homo sapiens): relations recorded in Comparative Toxicogenomics Database
This database curates links between chemicals and genes. Its gene-to-gene pairs are inferred by rule, often only because both genes are linked to the same chemical, so the cited papers may not show a direct effect.

FEZF2 has its expression controlled by NOG [PMID 27188386].
FEZF2 is affected by Arsenic [PMID 24525453]; Resveratrol [PMID 23557933]; Silver [PMID 26551752]; aflatoxin B1 [PMID 27153756]; all-trans-retinoic acid [PMID 21934132]; arsenite(3-) [PMID 23974009]; benzo[a]pyrene [PMID 27901495]; bis(2-ethylhexyl) phthalate [PMID 31163220]; bisphenol A [PMID 31601247]; dorsomorphin [PMID 27188386]; entinostat [PMID 26272509, 27188386]; ethylparaben [PMID 37690743]; fulvestrant [PMID 31601247]; mercury dibromide [PMID 26272509, 27188386]; methylmercury chloride [PMID 28001369]; p-chloromercuribenzoic acid [PMID 26272509, 27188386]; panobinostat [PMID 26272509, 27188386]; phenylmercury acetate [PMID 26272509, 27188386]; trichostatin A [PMID 24935251, 26272509, 27188386]; valproic acid [PMID 23179753, 24383497, 24896083, 25192806, 25979313, 26272509 and 2 more]; vorinostat [PMID 26272509, 27188386].